Automatic matches of the figure's words to Homo sapiens gene names (unchecked): SOD3, GPX5, GPX6, SOD1, SOD2, GPX2, GPX4, GPX1, GPX7, GPX3, GPX8

Caption: NADP+ is generated by the glutathione redox pathway in which GSH peroxidase (GPx) reduces H2O2 and oxidizes GSH to GSSG, which is reduced back to GSH by glutathione reductase (GRed) accompanied by the generation of NADP+. NADPH oxidase (NOX) also produces NADP+ when it reduces oxygen to superoxide. 5-Oxo-ETE synthesis is promoted by elevated levels of NADP+, which is also reduced back to NADPH by the pentose phosphate pathway, initiated by the action of glucose-6-phosphate dehydrogenase (G6Pdh) on glucose-6-phosphate (G6P). Both 5-oxo-ETE and 5-HETE are metabolized by ω-oxidation in the presence of NADPH.
Paper: The eosinophil chemoattractant 5-oxo-ETE and the OXE receptor. William S. Powell, et al. Prog Lipid Res. ;52(4):651-665. PMC5710732, F2
Pathway figure: Eosinophil chemoattractant 5-oxo-ETE and the OXE receptor
